Saccharomyces cerevisiae S288C: enzymatic reactions outside pathways, EC 7.1

Source: YeastCyc

Reactions:
- a ubiquinol + 2 oxidized c-type cytochrome [out] => 2 H+ [out] + a ubiquinone + 2 reduced c-type cytochrome [out] (EC 7.1.1.8; 1.10.2.2-RXN)
   enzyme: quinol—cytochrome-c reductase, encoded by QCR10 (YHR001W-A) + QCR9 (YGR183C) + QCR8 (YJL166W) + QCR7 (YDR529C) + QCR6 (YFR033C) + QCR2 (YPR191W) + COR1 (YBL045C) + CYT1 (YOR065W) + RIP1 (YEL024W) + COB (Q0105); evidence: experimental, PMID 6282857
